Organism: Homo sapiens

Regulation collected from pathway and interaction resources:
1. FOXP3 (Forkhead box protein P3) regulates transcription of [this gene product] [HTRIdb; PMID 20554955]

Intercellular roles and location: intracellular, receptor, transmembrane, transmembrane predicted

Target: ANKAR
Identifier: Q7Z5J8
Protein name: Ankyrin and armadillo repeat-containing protein